Curated chemical-gene interactions, Comparative Toxicogenomics Database
Organism: organism not stated

The compound results in decreased activity of protein:
- ACHE (PMID 21237238)

Compound: fenamiphos (MeSH C002698)
